# Beclabuvir hydrochloride (JAN/USAN)
KEGG drug D10611

Properties:
  Formula: C36H45N5O5S. HCl
  Exact mass: 695.2908
  Mol weight: 696.30

Efficacy:
  Antiviral, NS5B polymerase inhibitor

Targets:
  HCV NS5B polymerase

Pathways of the targets:
  Viral genome structure (ko03230)
  Viral replication (ko03240)
  Hepatitis C (ko05160)

Class:
  Antiviral
  DG03198  Anti-HCV agent
  DG02000  HCV NS5B polymerase inhibitor

Classification:
  Drug groups > Antiviral > DG03198  Anti-HCV agent > DG02000  HCV NS5B polymerase inhibitor > DG01824  Beclabuvir
  Antimicrobials > Antivirals > Genome replication inhibitor > HCV NS5A/NS5B inhibitor

Comment:
  Treatment of hepatitis C infection
  Chemical structure group: DG01824

Cross-references:
  CAS: 958002-36-3
  PubChem: 254741572
